Reaction: H2O + Stachyose <-> Raffinose + D-Galactose (SABIO-RK)
Pathways: Galactose metabolism; Metabolic pathways
KEGG Reaction: R03634
MetaNetX Reaction: MNXR144930
MetaCyc Reaction: RXN-11501

Aspergillus tamarii: alpha-galactosidase (EC 3.2.1.22). Source: Glycosidases induced in Aspergillus tamarii. Mycelial alpha-D-galactosidases (PMID 6331398).
  H2O + Stachyose => D-Galactose + Raffinose; tissue mycelium; rate law Michaelis-Menten; pH 4.2, 37 °C; Vmax 0.006535 mol s^-1 g^-1, Km(Stachyose) 0.0355 M
  H2O + Stachyose => Raffinose + D-Galactose; tissue mycelium; rate law Michaelis-Menten; pH 4.2, 37 °C; Vmax 0.003788 mol s^-1 g^-1, Km(Stachyose) 0.072 M
Bacteroides ovatus: alpha-galactosidase (EC 3.2.1.22).
  Stachyose + H2O => D-Galactose + Raffinose; rate law Michaelis-Menten; pH 6.3, 37 °C; Km(Stachyose) 0.0085 M, concentration(Stachyose) 0.1 to 40 mg/ml
  Stachyose + H2O => D-Galactose + Raffinose; rate law Michaelis-Menten; pH 6.3, 37 °C; Km(Stachyose) 0.0003 M, concentration(Stachyose) 0.1 to 40 mg/ml
Cucumis sativus: alpha-galactosidase (EC 3.2.1.22).
  Stachyose + H2O => Raffinose + D-Galactose; pH 5, 30 °C; Km(Stachyose) 0.03 M, concentration(Stachyose) 0 to 0.016 M, Vmax 1.367e-08 M s^-1
Cucumis sativus: alpha-galactosidase (EC 3.2.1.22). Source: Characterization of alpha-Galactosidase from Cucumber Leaves (PMID 16661511).
  Stachyose + H2O => D-Galactose + Raffinose; tissue leaf; pH 5, 30 °C; concentration(Stachyose) 0 to 0.016 M, Km(Stachyose) 0.01 M, Vmax 4.2e-08 M s^-1
Cucurbita pepo: alpha-galactosidase (EC 3.2.1.22).
  H2O + Stachyose => D-Galactose + Raffinose; rate law Michaelis-Menten; pH 7.5, 30 °C; Km(Stachyose) 0.0045 M, Vmax 2.633e-05 mol s^-1 g^-1
Solanum tuberosum: beta-fructofuranosidase (EC 3.2.1.26).
  Stachyose + H2O => D-Galactose + Raffinose; pH 4.5, 37 °C; Km(Stachyose) 0.041 ± 0.0012 M
  Stachyose + H2O => D-Galactose + Raffinose; pH 4.5, 37 °C; Km(Stachyose) 0.058 ± 0.0013 M
  Stachyose + H2O => Raffinose + D-Galactose; pH 6.5, 37 °C; Km(Stachyose) 0.23 ± 0.0044 M
Spodoptera frugiperda: alpha-galactosidase (EC 3.2.1.22). Source: Alpha-galactosidases from the larval midgut of Tenebrio molitor (Coleoptera) and Spodoptera frugiperda (Lepidoptera) (PMID 11163310).
  Stachyose + H2O => D-Galactose + Raffinose; tissue midgut; rate law Michaelis-Menten; pH 5.8, 30 °C; Vmax 3e-06 ± 3.333e-07 katal g^-1, Km(Stachyose) 0.0072 ± 0.0001 M, concentration(Stachyose) 0 to 0.0025 M, Vmax/Km(Stachyose) 0.0004167 katal M^-1 g^-1
Tenebrio molitor: alpha-galactosidase (EC 3.2.1.22). Source: Alpha-galactosidases from the larval midgut of Tenebrio molitor (Coleoptera) and Spodoptera frugiperda (Lepidoptera) (PMID 11163310).
  H2O + Stachyose => Raffinose + D-Galactose; tissue midgut; rate law Michaelis-Menten; pH 5, 30 °C; Vmax/Km(Stachyose) 0.00011 katal M^-1 g^-1, Km(Stachyose) 0.0038 ± 0.0002 M, Vmax 0.0004167 ± 6.667e-05 mol s^-1 g^-1, concentration(Stachyose) 0 to 0.0025 M